# AAur_4078 - Micrococcineae

Organism: Micrococcineae
Source: RegPrecise 3
Regulator type: Transcription factor
Regulation mode: repressor
Genomes: Arthrobacter aurescens TC1 (5 genes); Brachybacterium faecium DSM 4810 (11 genes); Beutenbergia cavernae DSM 12333 (6 genes); Jonesia denitrificans DSM 20603 (7 genes)
Most common sites: AACTGTGTGCGCTCCCAGTA, AACTGGAACCGCTCACAGTC, GACTGTGAGCGGTTCCAGTT, TACTGGGAGCGCACACAGTT, AACTGTGATCGTTTACAGTC, ACCCGTGATCGATTCCAGTT

Regulated gene orthologs, most conserved first:
- SAV_1329 (Predicted galactosides utilization transcriptional regulator, LacI-family): 4 of 4 genomes (AAur_4078, Bfae_04030, Bcav_3075, Jden_0307)
- lacA (Beta-galactosidase (EC 3.2.1.23)): 4 of 4 genomes (AAur_4082, Bfae_03990, Bcav_3076, Jden_0311)
- SAV_1326 (Predicted galactosides ABC transporter, substrate-binding protein): 3 of 4 genomes (AAur_4081, Bfae_04000, Jden_0310)
- SAV_1327 (Predicted galactosides ABC transporter, permease protein 1): 3 of 4 genomes (AAur_4080, Bfae_04010, Jden_0309)
- SAV_1328 (Predicted galactosides ABC transporter, permease protein 2): 3 of 4 genomes (AAur_4079, Bfae_04020, Jden_0308)
- ganA (Arabinogalactan endo-1,4-beta-galactosidase (EC 3.2.1.89)): 3 of 4 genomes (Bfae_03980, Bcav_3080, Jden_0385)
- Bfae_04140 (Predicted galactosides ABC transporter, substrate-binding protein): 1 of 4 genomes (Bfae_04140)
- Bfae_04130 (Predicted galactosides ABC transporter, permease protein 2): 1 of 4 genomes (Bfae_04130)
- Bfae_04120 (Predicted galactosides ABC transporter, permease protein 1): 1 of 4 genomes (Bfae_04120)
- ganA3 (Arabinogalactan endo-1,4-beta-galactosidase (EC 3.2.1.89)): 1 of 4 genomes (Bfae_04110)
- Bcav_3077 (Predicted galactosides ABC transporter, substrate-binding protein): 1 of 4 genomes (Bcav_3077)
- Bcav_3078 (Predicted galactosides ABC transporter, permease protein): 1 of 4 genomes (Bcav_3078)
- Bcav_3079 (Predicted galactosides ABC transporter, permease protein 2): 1 of 4 genomes (Bcav_3079)
- ganA2 (Arabinogalactan endo-1,4-beta-galactosidase (EC 3.2.1.89)): 1 of 4 genomes (Jden_2125)

Biological process: Galactosides utilization
Regulator family: LacI
